creb3l2 (ZFIN:ZDB-GENE-070112-1542)
Organism: Danio rerio
Type: Gene Ontology causal activity model

Annotated activities:
- creb3l2 acts causally upstream of or within regulation of extracellular matrix constituent secretion [PMID 21729877]
- creb3l2 acts causally upstream of or within regulation of ER to Golgi vesicle-mediated transport [PMID 21729877]